Pathway figure: Overview of the proposed computational systems biology method
Paper: Exploring Wound-Healing Genomic Machinery with a Network-Based Approach. Francesca Vitali, et al. Pharmaceuticals (Basel). 2017 Jun;10(2):55. PMC5490412, F2

Caption: Overview of the proposed computational systems biology method. The network construction is performed through the selection of input genes (shown with red diamonds) involved in the wound healing process. The knowledge about Protein-Protein Interaction (PPI) (STRING repository []) is then used to build the network. Next, the topological network analysis selects candidate nodes (i.e., cluster hubs and bridge nodes) and identifies other key genes in the wound healing process. Finally, the simulation of the Rigenera® autologous micro-graft action is performed in the TNF signaling pathway from the Kyoto Encyclopedia of Genes and Genomes (KEGG) [] through Boolean networks.
